Pathway figure: Combination Therapy with Gossypol Reveals Synergism against Gemcitabine Resistance in Cancer Cells with High BCL-2 Expression
Paper: Combination Therapy with Gossypol Reveals Synergism against Gemcitabine Resistance in Cancer Cells with High BCL-2 Expression. Foong Ying Wong, et al. PLoS One. 2012;7(12):e50786. PMC3514173, F8

Caption: . The alternative apoptosis pathway for gossypol inducing apoptosis.
